glucokinase (Glucokinase, glk, UniProt P0A6V8)

Organism: Escherichia coli K-12
EC: 2.7.1.2

Function
Involved in glucokinase activity. Not highly important in E.coli as glucose is transported into the cell by the PTS system already as glucose 6-phosphate.

Reactions catalysed
β-D-Glucose + Adenosine triphosphate => Hydrogen Ion + Adenosine diphosphate + β-D-Glucose 6-phosphate
D-Glucose + Adenosine triphosphate => Hydrogen Ion + Adenosine diphosphate + β-D-Glucose 6-phosphate
β-D-Glucopyranuronic acid + Adenosine triphosphate => Glucose 6-phosphate + Adenosine diphosphate + Hydrogen Ion